MNXR184880: reaction in the MetaNetX namespace

Reaction: Diadinoxanthin (MNXM50314) + L-ascorbate (MNXM727871) = Diatoxanthin (MNXM50387) + H2O (WATER)
Not balanced or not checked.
Compounds:
- Diadinoxanthin (MNXM50314; chebi:177613), C40H54O3, charge 0, SMILES CC1=C(C#C/C(C)=C/C=C/C(C)=C/C=C/C=C(C)/C=C/C=C(C)/C=C/[C@@]23O[C@]2(C)C[C@@H](O)CC3(C)C)C(C)(C)C[C@H](O)C1
- L-ascorbate (MNXM727871; chebi:38290), C6H7O6, charge -1, SMILES O=C1O[C@H]([C@@H](O)CO)C([O-])=C1O
- Diatoxanthin (MNXM50387; chebi:181837), C40H54O2, charge 0, SMILES CC1=C(C#C/C(C)=C/C=C/C(C)=C/C=C/C=C(C)/C=C/C=C(C)/C=C/C2=C(C)C[C@@H](O)CC2(C)C)C(C)(C)C[C@H](O)C1
- H2O (WATER; mnx:WATER), H2O, charge 0, SMILES [H]O[H]
EC numbers: 1.23.5.-

The same reaction in each source database:
- ModelSEED rxn42949: L-Ascorbate + H+ + Diadinoxanthin = H2O + Diatoxanthin
